MNXR185908: reaction in the MetaNetX namespace

Reaction: 3-Prime-Phosphate-Terminated-DNAs (MNXM1091448) + DNA-Ligase-L-lysine-adenylate (MNXM1091485) + 2 H(+) (MNXM1) = BCCP-monomers (MNXM16230) + DNA-with-3-prime-pp-5-prime-A-cap (MNXM744396)
Mass and charge balanced.

The same reaction in each source database:
- ModelSEED rxn44735: 2 H+ + 3-Prime-Phosphate-Terminated-DNAs + DNA-Ligase-L-lysine-adenylate = BCCP-monomers + DNA-with-3-prime-pp-5-prime-A-cap
